Regulon: LexA regulon
Species: Rhodococcus erythropolis PR4
Database: RegPrecise 3
Biological process: SOS response
Effector: DNA damage
Regulator family: LexA
Regulator locus tag: RER_53970, RER_27760
Regulog: LexA - Nocardiaceae
Regulator type: Transcription factor
Regulation mode: repressor
Size: 11 genes in 8 operons
Method: comparative genomics reconstruction; positions are relative to the first gene's start codon

Regulated operons:
- dnaE2. Site: TCGAACATCAGTTCGA at -99 (score 5.6). Genes: dnaE2 (RER_19790): DNA polymerase III alpha subunit (EC 2.7.7.7).
- lexA. Site: TCGAACAGATGTTTGA at -202 (score 5.6). Genes: lexA (RER_27760): SOS-response repressor and protease LexA (EC 3.4.21.88).
- ruvC-ruvA-ruvB. Site: TCGAACAGCTGTTCGG at -35 (score 5.6). Genes: ruvC (RER_29230): Crossover junction endodeoxyribonuclease RuvC (EC 3.1.22.4); ruvA (RER_29240): Holliday junction DNA helicase RuvA; ruvB (RER_29250): Holliday junction DNA helicase RuvB.
- nfa9050. Site: TCGAACATATGTGCGA at -57 (score 5.5). Genes: nfa9050 (pREC1_0098): Recombinase-like hypothetical protein.
- nfa9050. Site: TCGAACCTGTGTTCGA at -24 (score 5.3). Genes: nfa9050 (pREL1_0107): Recombinase-like hypothetical protein.
- recA-recX. Site: TCGAACACGTGTTCGT at -254 (score 5.4). Genes: recA (RER_27530): Recombinase A; recX (RER_27540): Regulatory protein RecX.
- dinB. Site: GGGAACATATGTTCGT at -8 (score 4.9). Genes: dinB (RER_37190): DNA polymerase IV (EC 2.7.7.7).
- alkB. Site: GGGAACATATGTTCGA at -28 (score 5.3). Genes: alkB (RER_46860): DNA repair system specific for alkylated DNA.
